N(6)-(D-erythrulosyl)-L-lysyl-[protein] (cpd42953) in ModelSEED biochemistry

Formed in:
- H2O + N(6)-(4-O-phospho-D-erythrulosyl)-L-lysyl-[protein] <=> Phosphate + N(6)-(D-erythrulosyl)-L-lysyl-[protein] (rxn48940)
Consumed in:
- ATP + N(6)-(D-erythrulosyl)-L-lysyl-[protein] <=> ADP + H+ + N(6)-(3-O-phospho-D-erythrulosyl)-L-lysyl-[protein] (rxn55045)